The cholinergic anti-inflammatory reflex
Activation of the Macrophage α7 Nicotinic Acetylcholine Receptor and Control of Inflammation. Carlos A. Báez-Pagán, et al. J Neuroimmune Pharmacol. ;10(3):468-476. PMC4546521, F1

The cholinergic anti-inflammatory reflex. Invasion of pathogens and tissue damage produce inflammatory responses that are regulated in part by the cholinergic anti-inflammatory reflex. Endotoxins or pro-inflammatory cytokines signal through vagus nerve afferent fibers to the brain wherein the message is processed, resulting in an anti-inflammatory signal transmitted through vagus nerve efferent fibers to the celiac plexus. The splenic nerve then activates T-cells that express choline acetyltransferase (ChAT+ T-cells) in the spleen, which travel to macrophages and secrete ACh activating their α7 receptors. The efferent arm of the anti-inflammatory reflex is known as the cholinergic anti-inflammatory pathway (CAP). Activation of the α7 inhibits NF-κB by interfering with I-κB phosphorylation and NF-κB transcriptional activity (red lines). Activation of the α7 has been proposed to inhibit STAT3 phosphorylation, leaving uSTAT3 available to bind NF-κB subunits p50 and p65, and avoiding their nuclear translocation (light green arrows). On the other hand, it has been reported that the anti-inflammatory effect that results from activation of α7 is due to activation of the Jak2/STAT3 signaling pathway (yellow arrows). In a separate work, activated STAT3 was shown to induce the production of tristetraprolin (TTP), which is suggested as mediator of the anti-inflammatory effect (blue arrow). An additional proposed mechanism for the cholinergic regulation of pro-inflammatory responses comprise the upregulation of heme oxygenase-1 (HO-1) mediated by the activation of the phosphoinositol-3-kinase (PI3K)/Akt/Nrf-2 pathway (purple arrows)

Candidate Homo sapiens genes, from OCR of the figure and alias matching: IKBKG, HMOX1, IKBKB, FGFR3, JAK2, CHAT, CHUK, IRF6
